Reaction: (3E)-3-[(1R,5R,6S)-5-Hydroxy-7-oxabicyclo[4.1.0]heptan-2-ylidene]-2-oxopropanoate + NADH + H+ <=> 3-[(1R,2S,5R,6S)-5-Hydroxy-7-oxabicyclo[4.1.0]heptan-2-yl]-2-oxopropanoate + NAD+
KEGG reaction R11067

## Equation
(3E)-3-[(1R,5R,6S)-5-Hydroxy-7-oxabicyclo[4.1.0]heptan-2-ylidene]-2-oxopropanoate + NADH + H+ <=> 3-[(1R,2S,5R,6S)-5-Hydroxy-7-oxabicyclo[4.1.0]heptan-2-yl]-2-oxopropanoate + NAD+

## Compounds
* NAD+ (C00003, C21H28N7O14P2)
* NADH (C00004, C21H29N7O14P2)
* H+ (C00080, H)
* (3E)-3-[(1R,5R,6S)-5-Hydroxy-7-oxabicyclo[4.1.0]heptan-2-ylidene]-2-oxopropanoate (C21086, C9H10O5)
* 3-[(1R,2S,5R,6S)-5-Hydroxy-7-oxabicyclo[4.1.0]heptan-2-yl]-2-oxopropanoate (C21087, C9H12O5)

## Substrate-product pairs
* NAD+ / NADH (RC00001)
* (3E)-3-[(1R,5R,6S)-5-Hydroxy-7-oxabicyclo[4.1.0]heptan-2-ylidene]-2-oxopropanoate / 3-[(1R,2S,5R,6S)-5-Hydroxy-7-oxabicyclo[4.1.0]heptan-2-yl]-2-oxopropanoate (RC03342)

## Pathways
* Biosynthesis of various antibiotics (map00998)
* Metabolic pathways (map01100)
* Biosynthesis of secondary metabolites (map01110)

## Modules
* Bacilysin biosynthesis, prephenate => bacilysin (M00787)

## Orthologs
* bacilysin biosynthesis oxidoreductase BacG (bacG, K19550)
